Curated chemical-gene interactions, Comparative Toxicogenomics Database
Organism: Rattus norvegicus

The compound results in increased expression of mRNA:
- Acaca, Acacb, Atp5pb, Cox6b1, Cpt1a, Cpt1b, Mfn1, Mfn2, Ndufa10, Nrf1, Ppargc1a, Ppargc1b, Prkaa1, Prkaa2, Prkab1, Prkag1, Prkag2, Sdha, Slc2a3, Tfam (PMID 25454462)

The compound results in increased phosphorylation of protein:
- Akt1 (PMID 22610671)

The compound results in decreased expression of mRNA:
- Pparg (PMID 25454462)

The compound analog affects the localization of protein:
- Slc2a4 (PMID 25636873)

The compound results in increased localization of protein:
- Slc2a4 (PMID 22610671)

Interactions in context:
- the compound inhibits the reaction [Palmitic Acid inhibits the reaction [INS protein results in increased phosphorylation of AKT1 protein]] (PMID 25109277)
- the compound results in increased expression of and results in increased phosphorylation of AKT1 protein (PMID 25454462)
- the compound inhibits the reaction [Streptozocin results in increased expression of GPT protein] (PMID 35072544)
- the compound inhibits the reaction [Palmitic Acid inhibits the reaction [INS protein results in increased phosphorylation of GSK3B protein]] (PMID 25109277)
- the compound inhibits the reaction [Palmitic Acid inhibits the reaction [INS protein affects the localization of SLC2A4 protein]] (PMID 25109277)
- the compound inhibits the reaction [Palmitic Acid inhibits the reaction [INS protein results in increased phosphorylation of and results in increased activity of MAPK1 protein]] (PMID 25109277)
- the compound inhibits the reaction [Palmitic Acid inhibits the reaction [INS protein results in increased phosphorylation of and results in increased activity of MAPK3 protein]] (PMID 25109277)
- the compound inhibits the reaction [Palmitic Acid inhibits the reaction [INS protein results in increased phosphorylation of and results in increased activity of MAPK8 protein]] (PMID 25109277)
- the compound inhibits the reaction [Palmitic Acid inhibits the reaction [INS protein results in increased phosphorylation of and results in increased activity of MAPK9 protein]] (PMID 25109277)
- the compound inhibits the reaction [Palmitic Acid inhibits the reaction [INS protein results in increased phosphorylation of IRS1 protein]] (PMID 25109277)
- the compound inhibits the reaction [Palmitic Acid inhibits the reaction [INS protein results in increased phosphorylation of TBC1D4 protein]] (PMID 25109277)
- the compound inhibits the reaction [Streptozocin results in decreased expression of INS1 protein] (PMID 35072544)
- Cycloheximide inhibits the reaction [the compound results in increased localization of SLC2A4 protein] (PMID 22610671)
- Wortmannin inhibits the reaction [the compound results in increased localization of SLC2A4 protein] (PMID 22610671)

Effects on cell and tissue processes:
- the compound inhibits the reaction [Streptozocin affects eating behavior] (PMID 35072544)
- the compound inhibits the reaction [Palmitic Acid inhibits the reaction [[INS protein results in increased glucose import in response to insulin stimulus] which results in increased uptake of Deoxyglucose]], in Muscle Fibers, Skeletal, Cell Line (PMID 25109277)
- [the compound analog results in increased positive regulation of glucose import] which results in increased uptake of Glucose, in Muscle, Skeletal, Cell Line (PMID 25636873)
- [the compound results in increased positive regulation of glucose import] which results in increased uptake of Deoxyglucose, in Muscle Fibers, Skeletal (PMID 25454462)
- [the compound results in increased positive regulation of glucose import] which results in increased uptake of Deoxyglucose, in Muscle Fibers, Skeletal, Cell Line (PMID 22610671)
- [the compound results in increased positive regulation of glucose import] which results in increased uptake of Glucose, in Muscle, Skeletal, Cell Line (PMID 25636873)
- the compound promotes the reaction [Glucose results in increased positive regulation of insulin secretion involved in cellular response to glucose stimulus], in Islets of Langerhans (PMID 9519714)
- the compound inhibits the reaction [[Palmitic Acid results in increased reactive oxygen species biosynthetic process] which results in increased abundance of Reactive Oxygen Species], in Muscle Fibers, Skeletal, Cell Line (PMID 25109277)

Compound: 4-hydroxyisoleucine (MeSH C104672)
